Level of organisation: Individual
Component: object spawning (C82476), action premature
Upstream events: Increased, oocyte maturation; Increased, valve movement; Increase, cilia movement
Downstream events: Increased, Reproductive Success

Name: induced spawning
Key event 1255, AOP-Wiki

Part of:
- 5-hydroxytryptamine transporter (5-HTT) inhibition leading to population increase (AOP 195, as key event)